# BCL11A
Organism: Homo sapiens

Complexes listed under this subunit:
1. BCL11A x2 [PDB; PDB:8dtn, PDB:9b4p, PDB:9e6r, PDB:9e6t, PDB:9e6s, PDB:6ki6]